5''-phosphoribostamycin phosphohydrolase
KEGG reaction R08899

Equation:
5''-Phosphoribostamycin + H2O <=> Ribostamycin + Orthophosphate

Compounds:
  H2O (C00001, H2O)
  Orthophosphate (C00009, H3PO4)
  Ribostamycin (C01759, C17H34N4O10)
  5''-Phosphoribostamycin (C18004, C17H35N4O13P)

Substrate-product pairs:
  Ribostamycin / 5''-Phosphoribostamycin (RC00017)

Pathways:
  Neomycin, kanamycin and gentamicin biosynthesis (map00524)
  Biosynthesis of secondary metabolites (map01110)

Enzymes:
  5''-phosphoribostamycin phosphatase (EC 3.1.3.88)

Orthologs:
  5''-phosphoribostamycin phosphatase (btrP, neoI, K13555)

Cross-references:
  RHEA: 33974

References:
  Kudo F et al. Unique O-ribosylation in the biosynthesis of butirosin. Bioorg Med Chem 15:4360-8 (2007) PMID:17482823
